Organism: Homo sapiens

Complexes listed under this subunit:
1. [this subunit] x2 [PDB; PDB:5eh4, PDB:2kpe, PDB:2kpf, PDB:1afo]

Subunit: GYPA